Alternate Carbon Metabolism in Shigella flexneri 2a str. 301
Subsystem of iSF_1195, a genome-scale metabolic model of Shigella flexneri 2a str. 301. It holds 153 reactions and 126 genes.

reaction | equation | compartment | EC | gene rule | PMID
Arabinose-5-phosphate isomerase | D-Ribulose 5-phosphate ⇌ D-Arabinose 5-phosphate | cytosol | 5.3.1.13 | yrbH [SF3237] or gutQ [SF2731] | -
Alpha-amylase | 1,4-alpha-D-glucan → Maltohexaose | cytosol | - | amyA [SF1970] | -
Amylomaltase (maltohexaose) | Maltose + Maltohexaose → D-Glucose + Maltoheptaose | cytosol | 2.4.1.25 | malQ [SF3439] | -
D-glucose O-acetyltransferase | Acetyl-CoA + D-Glucose ⇌ 6-Acetyl-D-glucose + CoA | cytosol | 2.3.1.79 | maa | -
Maltodextrin glucosidase (maltoheptaose) | H2O + Maltoheptaose → D-Glucose + Maltohexaose | cytosol | 3.2.1.20 | malZ [SF0340] | -
Maltodextrin glucosidase (maltohexaose) | H2O + Maltohexaose → D-Glucose + Maltopentaose | cytosol | 3.2.1.20 | malZ [SF0340] | -
Amylomaltase (maltopentaose) | Maltose + Maltopentaose → D-Glucose + Maltohexaose | cytosol | 2.4.1.25 | malQ [SF3439] | -
Maltodextrin phosphorylase (maltohexaose) | Maltohexaose + Phosphate ⇌ D-Glucose 1-phosphate + Maltopentaose | cytosol | 2.4.1.1 | malP [SF3440] | -
Phosphoglucomutase | D-Glucose 1-phosphate ⇌ D-Glucose 6-phosphate | cytosol | 5.4.2.2, 5.4.2.8, 5.4.2.5 | yqaB [SF2717] or pgm [SF0605] | -
Fructoselysine phosphate deglycase | Fructoselysine Phosphate + H2O ⇌ D-Glucose 6-phosphate + L-Lysine | cytosol | - | yhfN [SF3390] | -
UDPglucose--hexose-1-phosphate uridylyltransferase | Alpha-D-Galactose 1-phosphate + UDPglucose ⇌ D-Glucose 1-phosphate + UDPgalactose | cytosol | 2.7.7.12 | galT [SF0546] | -
Maltodextrin phosphorylase (maltopentaose) | Maltopentaose + Phosphate ⇌ D-Glucose 1-phosphate + Maltotetraose | cytosol | 2.4.1.1 | malP [SF3440] | -
Maltodextrin phosphorylase (maltoheptaose) | Maltoheptaose + Phosphate ⇌ D-Glucose 1-phosphate + Maltohexaose | cytosol | 2.4.1.1 | malP [SF3440] | -
Amylomaltase (maltotetraose) | Maltose + Maltotetraose → D-Glucose + Maltopentaose | cytosol | 2.4.1.25 | malQ [SF3439] | -
Maltodextrin glucosidase (maltopentaose) | H2O + Maltopentaose → D-Glucose + Maltotetraose | cytosol | 3.2.1.20, 3.2.1.74 | malZ [SF0340] | -
Maltodextrin glucosidase (maltotetraose) | H2O + Maltotetraose → D-Glucose + Maltotriose | cytosol | - | malZ [SF0340] | -
Amylomaltase (maltotriose) | Maltose + Maltotriose → D-Glucose + Maltotetraose | cytosol | 2.4.1.25 | malQ [SF3439] | -
Maltodextrin glucosidase (maltotriose) | H2O + Maltotriose → D-Glucose + Maltose | cytosol | 3.2.1.20 | malZ [SF0340] | -
Maltose O-acetyltransferase | Acetyl-CoA + Maltose ⇌ Acetyl-maltose + CoA | cytosol | 2.3.1.79 | maa | -
UDPglucose 4-epimerase | UDPglucose ⇌ UDPgalactose | cytosol | 5.1.3.2 | galE [SF0545] | -
Alpha-amylase (periplasm) | 1,4-alpha-D-glucan → Maltohexaose | periplasm | - | malS [SF3615] | -
Arbutin 6-phosphate glucohydrolase | Arbutin 6-phosphate + H2O → D-Glucose 6-phosphate + Hydroquinone | cytosol | 3.2.1.86 | bglA [SF2887] | -
N-acetylmuramate 6-phosphate hydrolase | N-acetylmuramate 6-phosphate + H2O → N-Acetyl-D-glucosamine 6-phosphate + D-Lactate | cytosol | 4.2.1.126 | murQ [SF2481] | -
N-acetylglucosamine-6-phosphate deacetylase | N-Acetyl-D-glucosamine 6-phosphate + H2O → Acetate + D-Glucosamine 6-phosphate | cytosol | 3.5.1.25 | nagA [SF0616] | -
Glucosamine-6-phosphate deaminase | D-Glucosamine 6-phosphate + H2O → D-Fructose 6-phosphate + Ammonium | cytosol | 3.5.99.6 | nagB [SF0615] | -
D-fructose 6-phosphate phosphatase | D-Fructose 6-phosphate + H2O → D-Fructose + Phosphate | cytosol | - | SF0772 | -
Hexokinase (D-fructose:ATP) | ATP + D-Fructose → ADP + D-Fructose 6-phosphate + H+ | cytosol | 2.7.1.1, 2.7.1.4 | yajF [SF0330] | -
Mannitol-1-phosphate 5-dehydrogenase | D-Mannitol 1-phosphate + NAD+ ⇌ D-Fructose 6-phosphate + H+ + NADH | cytosol | 1.1.1.17 | mtlD [SF3634] | -
Mannose-6-phosphate isomerase | D-Mannose 6-phosphate ⇌ D-Fructose 6-phosphate | cytosol | 5.3.1.8 | manA [SF1636] | -
Sorbitol-6-phosphate dehydrogenase | NAD+ + D-Sorbitol 6-phosphate ⇌ D-Fructose 6-phosphate + H+ + NADH | cytosol | 1.1.1.140 | srlD [SF2728] | -
N-acetylmannosamine 6-phosphate epimerase | N-Acetyl-D-mannosamine 6-phosphate ⇌ N-Acetyl-D-glucosamine 6-phosphate | cytosol | 5.1.3.9 | yhcJ [SF3259] | -
N-Acetylneuraminate lyase | N-Acetylneuraminate → N-Acetyl-D-mannosamine + Pyruvate | cytosol | 4.1.3.3 | nanA [SF3261] | -
N-acetyl-D-mannosamine kinase | N-Acetyl-D-mannosamine + ATP → N-Acetyl-D-mannosamine 6-phosphate + ADP + H+ | cytosol | 2.7.1.60 | yhcI [SF3258] | -
Adenosine hydrolase | Adenosine + H2O → Adenine + D-Ribose | cytosol | 3.2.2.8, 3.2.2.7, 3.2.2.1 | yaaF [SF0027] | -
Ribokinase | ATP + D-Ribose → ADP + H+ + Alpha-D-Ribose 5-phosphate | cytosol | 2.7.1.15 | rbsK [SF3835] | -
Phosphopentomutase | Alpha-D-Ribose 1-phosphate ⇌ Alpha-D-Ribose 5-phosphate | cytosol | 5.4.2.7, 5.4.2.2 | yhfW [SF3398] or deoB [SF4415] | -
Ribose 5-phosphate phosphatase | H2O + Alpha-D-Ribose 5-phosphate → Phosphate + D-Ribose | cytosol | - | SF0772 | -
Aldehyde dehydrogenase (propanal, NADP) | H2O + NADP+ + Propanal → 2 H+ + NADPH + Propionate (n-C3:0) | cytosol | - | aldB [SF3626] | -
Propionate kinase | ADP + Propanoyl phosphate ⇌ ATP + Propionate (n-C3:0) | cytosol | 2.7.2.15 | tdcD [SF3155] | -
Aldehyde dehydrogenase (butanal, NAD) | Butanal + H2O + NAD+ → Butyrate (n-C4:0) + 2 H+ + NADH | cytosol | - | - | -
Allantoate amidohydrolase | Allantoate + 2 H2O + 2 H+ → CO2 + 2 Ammonium + (-)-Ureidoglycolate | cytosol | 3.5.3.9 | ylbB [SF0450] | -
Altronate hydrolase | D-Altronate → 2-Dehydro-3-deoxy-D-gluconate + H2O | cytosol | 4.2.1.7 | uxaA [SF3131] | -
2-dehydro-3-deoxygluconokinase | 2-Dehydro-3-deoxy-D-gluconate + ATP → 2-Dehydro-3-deoxy-D-gluconate 6-phosphate + ADP + H+ | cytosol | 2.7.1.45, 2.7.1.178 | kdgK [SF3557] | -
L-ascorbate 6-phosphate lactonase | L-ascorbate-6-phosphate + H2O → 3-keto-L-gulonate-6-phosphate + H+ | cytosol | 3.1.1.- | yjfR [SF4347] | -
3-keto-L-gulonate 6-phosphate decarboxylase | 3-keto-L-gulonate-6-phosphate + H+ → CO2 + L-Xylulose 5-phosphate | cytosol | 4.1.1.85 | ulaD [SF4351] | -
L-xylulose 5-phosphate 3-epimerase | L-Xylulose 5-phosphate → L-Ribulose 5-phosphate | cytosol | 5.-.-.-, 5.1.3.22 | sgaU [SF4352] | -
L-ribulose-phosphate 4-epimerase | L-Ribulose 5-phosphate ⇌ D-Xylulose 5-phosphate | cytosol | 5.1.3.4 | sgaE [SF4353] or araD [SF0056] | -
Diacetylchitobiose-6-phosphate hydrolase | Diacetylchitobiose-6-phosphate + H2O → N-Acetyl-D-glucosamine 6-phosphate + N-Acetyl-D-glucosamine | cytosol | - | celF [SF1494] | -
Dihydroxyacetone phosphotransferase | Dihydroxyacetone + Phosphoenolpyruvate → Dihydroxyacetone phosphate + Pyruvate | cytosol | 2.7.1.121 | SF1203 and SF1202 and ycgC [SF1201] and ptsH [SF2470] and ptsI [SF2471] | -
L-fuculose 1-phosphate aldolase | L-Fuculose 1-phosphate ⇌ Dihydroxyacetone phosphate + L-Lactaldehyde | cytosol | 4.1.2.17 | fucA [SF2814] | -
Glycerol-3-phosphate dehydrogenase (NADP) | Glycerol 3-phosphate + NADP+ ⇌ Dihydroxyacetone phosphate + H+ + NADPH | cytosol | 1.1.1.94 | gpsA [SF3647] | -
Rhamnulose-1-phosphate aldolase | L-Rhamnulose 1-phosphate ⇌ Dihydroxyacetone phosphate + L-Lactaldehyde | cytosol | 4.1.2.19 | rhaD [SF3979] | -
Tagatose-bisphosphate aldolase | D-Tagatose 1,6-biphosphate ⇌ Dihydroxyacetone phosphate + Glyceraldehyde 3-phosphate | cytosol | 4.1.2.40 | gatZ [SF2157] and gatY [SF2158] | -
Lactaldehyde dehydrogenase | H2O + L-Lactaldehyde + NAD+ → 2 H+ + L-Lactate + NADH | cytosol | 1.2.1.22 | aldA [SF1797] | -
Lacaldehyde reductase (S-propane-1,2-diol forming) | H+ + L-Lactaldehyde + NADH ⇌ (S)-Propane-1,2-diol + NAD+ | cytosol | 1.1.1.77 | fucO [SF2813] | -
2,3-dihydroxycinnamate dehydrogenase | Cis-3-(3-carboxyethenyl)-3,5-cyclohexadiene-1,2-diol + NAD+ → 2,3-dihydroxicinnamic acid + H+ + NADH | cytosol | 1.3.1.87 | hcaB [SF2588] | -
2,3-dihydroxyphenylpropionate dehydrogenase | Cis-3-(3-carboxyethyl)-3,5-cyclohexadiene-1,2-diol + NAD+ → 3-(2,3-Dihydroxyphenyl)propanoate + H+ + NADH | cytosol | 1.3.1.87 | hcaB [SF2588] | -
2,3 dioxo-L-gulonate reductase | 2,3-Dioxo-L-gulonate + H+ + NADH → 3-Dehydro-L-gulonate + NAD+ | cytosol | 1.1.1.130 | yiaK [SF3619] | -
Dihydropteridine reductase | 6,7-Dihydropteridine + 3 H+ + NADPH → NADP+ + 5,6,7,8-tetrahydropteridine | cytosol | 1.5.1.34 | nfsB | - Closed in the default model.
Dihydropteridine reductase (NADH) | 6,7-Dihydropteridine + 3 H+ + NADH → NAD+ + 5,6,7,8-tetrahydropteridine | cytosol | 1.5.1.34 | nfsB | - Closed in the default model.
2,5-diketo-D-gluconate reductase | 2,5-diketo-D-gluconate + H+ + NADPH → 2-Dehydro-L-gulonate + NADP+ | cytosol | - | dkgB [SF0192] or yqhE [SF3057] | -
2-Dehydro-L-gulonate reductase to gluconate (NADH) | 2-Dehydro-L-gulonate + H+ + NADH → D-Gluconate + NAD+ | cytosol | - | yiaE [SF3587] | -
Gluconokinase | ATP + D-Gluconate → 6-Phospho-D-gluconate + ADP + H+ | cytosol | 2.7.1.12 | gntK [SF3459] | -
2-Dehydro-L-gulonate reductase to gluconate (NADPH) | 2-Dehydro-L-gulonate + H+ + NADPH → D-Gluconate + NADP+ | cytosol | - | yiaE [SF3587] | -
2-dehydro-L-gulonate reductase (NADH) | 2-Dehydro-L-gulonate + H+ + NADH → L-Idonate + NAD+ | cytosol | - | yiaE [SF3587] | -
2-dehydro-L-gulonate reductase (NADPH) | 2-Dehydro-L-gulonate + H+ + NADPH → L-Idonate + NADP+ | cytosol | - | yiaE [SF3587] | -
2,5-diketo-D-gluconate reductase (NADH) | 2,5-diketo-D-gluconate + H+ + NADH → 5-Dehydro-D-gluconate + NAD+ | cytosol | - | yiaE [SF3587] | -
2,5-diketo-D-gluconate reductase (NADPH) | 2,5-diketo-D-gluconate + H+ + NADPH → 5-Dehydro-D-gluconate + NADP+ | cytosol | 1.1.1.215 | yiaE [SF3587] | -
D(-)-tartrate dehydratase | D-tartrate → H2O + Oxaloacetate | cytosol | 4.2.1.81 | fumA [SF1635] | -
L-fucose isomerase | L-Fucose ⇌ L-fuculose | cytosol | 5.3.1.3 | fucI [SF2816] | -
Cytidine hydrolase | Cytidine + H2O → Cytosine + D-Ribose | cytosol | 3.2.2.3, 3.2.2.8 | rihB [SF2247] or rihA [SF0630] or yaaF [SF0027] | -
Fructose-1-phosphate kinase | ATP + D-Fructose 1-phosphate → ADP + D-Fructose 1,6-bisphosphate + H+ | cytosol | 2.7.1.56 | fruK [SF2253] | -
Fructoselysine 3-epimerase | Psicoselysine ⇌ Fructoselysine | cytosol | - | yhfP [SF3391] | -
Fructoselysine Kinase | ATP + Fructoselysine → ADP + Fructoselysine Phosphate + H+ | cytosol | - | yhfQ [SF3392] | -
Glycerol-2-phosphate phosphatase | Glycerol 2-phosphate + H2O → Glycerol + Phosphate | cytosol | 3.1.3.19 | suhB [SF2580] | -
Glycerol kinase | ATP + Glycerol → ADP + Glycerol 3-phosphate + H+ | cytosol | 2.7.1.30 | glpK [SF4004] | -
Glycerol-3-phosphatase | Glycerol 3-phosphate + H2O → Glycerol + Phosphate | cytosol | 3.1.3.2, 3.1.3.21 | SF0772 | -
Glycerol 2-phosphate phosphatase (periplasmic) | Glycerol 2-phosphate + H2O → Glycerol + Phosphate | periplasm | 3.1.3.19 | aphA [SF4149] | -
Galactarate dehydratase | D-Galactarate → 5-Dehydro-4-deoxy-D-glucarate + H2O | cytosol | 4.2.1.42 | yhaG [SF3165] | -
5-dehydro-4-deoxyglucarate aldolase | 5-Dehydro-4-deoxy-D-glucarate → 2-Hydroxy-3-oxopropanoate + Pyruvate | cytosol | 4.1.2.20 | garL | -
Hydroxypyruvate isomerase | Hydroxypyruvate ⇌ 2-Hydroxy-3-oxopropanoate | cytosol | 5.3.1.22 | hyi | -
Tartronate semialdehyde reductase | 2-Hydroxy-3-oxopropanoate + H+ + NADH ⇌ (R)-Glycerate + NAD+ | cytosol | 1.1.1.60 | yhaE [SF3162] | -
Galactonate dehydratase | D-Galactonate → 2-Dehydro-3-deoxy-D-galactonate + H2O | cytosol | 4.2.1.140, 4.2.1.6 | dgoD | -
2-dehydro-3-deoxygalactonokinase | 2-Dehydro-3-deoxy-D-galactonate + ATP → 2-Dehydro-3-deoxy-D-galactonate 6-phosphate + ADP + H+ | cytosol | 2.7.1.58, 2.7.1.178 | dgoK [SF3770] | -
Aldose-1-epimerase | Beta D-Galactose → D-Galactose | periplasm | 5.1.3.3 | galM [SF0548] | -
A-galactosidase (melibiose) | H2O + Melibiose → D-Galactose + D-Glucose | cytosol | 3.2.1.22 | melA [SF4104] | -
Galactokinase | ATP + D-Galactose ⇌ ADP + Alpha-D-Galactose 1-phosphate + H+ | cytosol | 2.7.1.6 | wcaK [SF2108] or galK [SF0547] | -
Glucarate dehydratase | D-Glucarate → 5-Dehydro-4-deoxy-D-glucarate + H2O | cytosol | 4.2.1.40 | ygcY [SF2801] or ygcX [SF2800] | -
Galactitol-1-phosphate dehydrogenase | Galactitol 1-phosphate + NAD+ ⇌ H+ + NADH + D-Tagatose 6-phosphate | cytosol | 1.1.1.251 | gatD [SF2151] | -
Phosphofructokinase | ATP + D-Tagatose 6-phosphate → ADP + H+ + D-Tagatose 1,6-biphosphate | cytosol | 2.7.1.11, 2.7.1.144, 2.7.1.56 | pfkA [SF3994] | -
Glucuronate isomerase (D-glucuronate) | D-Glucuronate ⇌ D-Fructuronate | cytosol | 5.3.1.12 | uxaC [SF3132] | -
Mannonate oxidoreductase | D-Mannonate + NAD+ ⇌ D-Fructuronate + H+ + NADH | cytosol | 1.1.1.57 | uxuB [SF4197] | -
Glucuronate isomerase (D-galacturonate) | D-Galacturonate ⇌ D-Tagaturonate | cytosol | 5.3.1.12 | uxaC [SF3132] | -
Tagaturonate reductase | D-Altronate + NAD+ ⇌ H+ + NADH + D-Tagaturonate | cytosol | 1.1.1.58 | uxaB [SF1572] | -
Hydroxypyruvate reductase (NADH) | H+ + Hydroxypyruvate + NADH → (R)-Glycerate + NAD+ | cytosol | 1.1.1.26, 1.1.1.29, 1.1.1.81 | ghrA or yiaE [SF3587] | -
Hydroxypyruvate reductase (NADPH) | H+ + Hydroxypyruvate + NADPH → (R)-Glycerate + NADP+ | cytosol | 1.1.1.79, 1.1.1.81 | ghrA or yiaE [SF3587] | -
B-galactosidase | H2O + Lactose → D-Galactose + D-Glucose | periplasm | 3.2.1.23, 3.2.1.108 | bglX [SF2217] | -
Lyxose isomerase | L-Lyxose → L-Xylulose | cytosol | 5.3.1.- | rhaA [SF3980] | -
L-xylulokinase | ATP + L-Xylulose → ADP + H+ + L-Xylulose 5-phosphate | cytosol | 2.7.1.53 | araB [SF0058] | -
D-mannonate hydrolyase | D-Mannonate → 2-Dehydro-3-deoxy-D-gluconate + H2O | cytosol | 4.2.1.8 | uxuA [SF4198] | -
2-O-alpha-mannosyl-6-phosphate-D-glycerate hydrolase | H2O + 2(alpha-D-Mannosyl-6-phosphate)-D-glycerate → (R)-Glycerate + D-Mannose 6-phosphate | cytosol | 3.2.1.170 | ybgG [SF0565] | -
Mannose 6-phosphate phosphatase | H2O + D-Mannose 6-phosphate → D-Mannose + Phosphate | cytosol | - | SF0772 | -
Hexokinase (D-mannose:ATP) | ATP + D-Mannose → ADP + H+ + D-Mannose 6-phosphate | cytosol | 2.7.1.1, 2.7.1.7 | - | -
Phosphomannomutase | D-Mannose 1-phosphate ⇌ D-Mannose 6-phosphate | cytosol | 5.4.2.8 | cpsG [SF2111] | -
2-Oxobutanoate formate lyase | 2-Oxobutanoate + CoA → Formate + Propanoyl-CoA | cytosol | 2.3.1.54 | ((pflA [SF0897] and pflB [SF0898]) and yfiD [SF2641]) or (pflA [SF0897] and pflB [SF0898]) or (pflA [SF0897] and tdcE [SF3154]) | -
Formyl-CoA Transferase | Formyl-CoA(4-) + Oxalate ⇌ Formate + Oxalyl-CoA | cytosol | 2.8.3.16 | SF2441 | -
Oxalyl-CoA decarboxylase | H+ + Oxalyl-CoA → CO2 + Formyl-CoA(4-) | cytosol | 4.1.1.8 | SF2440 | -
Propanoyl-CoA: succinate CoA-transferase | Propanoyl-CoA + Succinate → Propionate (n-C3:0) + Succinyl-CoA | cytosol | 2.8.3.1 | scpC | -
Methylmalonyl-CoA mutase | Succinyl-CoA → (S)-Methylmalonyl-CoA | cytosol | - | sbm [SF2902] | -
Methylmalonyl-CoA decarboxylase | H+ + (S)-Methylmalonyl-CoA → CO2 + Propanoyl-CoA | cytosol | 4.1.1.9, 4.1.1.41 | ygfG [SF2904] | -
Phosphate acetyltransferase | Phosphate + Propanoyl-CoA → CoA + Propanoyl phosphate | cytosol | 2.3.1.8, 2.3.1.222 | pta [SF2373] | -
Methylmalonyl-CoA mutase | Succinyl-CoA → (R)-Methylmalonyl-CoA | cytosol | 5.4.99.2 | sbm [SF2902] | -
Phosphoglycolate phosphatase | 2-Phosphoglycolate + H2O → Glycolate + Phosphate | cytosol | 3.1.3.18 | gph [SF3403] | -
Phytase (periplasm) | 6 H2O + Myo-Inositol hexakisphosphate → Myo-Inositol + 6 Phosphate | periplasm | - | appA [SF0982] | -
Phosphopentomutase 2 (deoxyribose) | 2-Deoxy-D-ribose 1-phosphate ⇌ 2-Deoxy-D-ribose 5-phosphate | cytosol | 5.4.2.7 | deoB [SF4415] | -
Deoxyribose-phosphate aldolase | 2-Deoxy-D-ribose 5-phosphate → Acetaldehyde + Glyceraldehyde 3-phosphate | cytosol | 4.1.2.4 | deoC [SF4413] | -
Aldehyde dehydrogenase (acetaldehyde, NAD) | Acetaldehyde + H2O + NAD+ → Acetate + 2 H+ + NADH | cytosol | 1.2.1.3, 1.2.1.5 | aldH [SF1305] | -
Aldehyde dehydrogenase (acetaldehyde, NADP) | Acetaldehyde + H2O + NADP+ → Acetate + 2 H+ + NADPH | cytosol | 1.2.1.4, 1.2.1.-, 1.2.1.5 | aldB [SF3626] | -
2-methylisocitrate dehydratase | Cis-2-Methylaconitate + H2O ⇌ Methylisocitrate | cytosol | 4.2.1.99 | acnB [SF0115] | -
Ribose 1-phosphokinase | ATP + Alpha-D-Ribose 1-phosphate → ADP + H+ + D-Ribose 1,5-bisphosphate | cytosol | - | - | -
Ribose 5-phosphate phosphatase | H2O + Alpha-D-Ribose 5-phosphate → Phosphate + D-Ribose | periplasm | - | aphA [SF4149] | -
L-ribulokinase (L-ribulose) | ATP + L-Ribulose → ADP + H+ + L-Ribulose 5-phosphate | cytosol | 2.7.1.16 | araB [SF0058] | -
L-rhamnose isomerase | L-Rhamnose ⇌ L-Rhamnulose | cytosol | 5.3.1.14 | rhaA [SF3980] | -
Rhamnulokinase | ATP + L-Rhamnulose → ADP + H+ + L-Rhamnulose 1-phosphate | cytosol | 2.7.1.5 | rhaB [SF3981] | -
L(+)-tartrate dehydratase | L-tartrate → H2O + Oxaloacetate | cytosol | 4.2.1.32 | ttdA [SF3102] and ttdB [SF3103] | -
Taurine dioxygenase | 2-Oxoglutarate + O2 + Taurine → Aminoacetaldehyde + CO2 + H+ + Sulfite + Succinate | cytosol | 1.14.11.17 | tauD [SF0250] | -
Trehalose-6-phosphate hydrolase | H2O + Alpha,alpha'-Trehalose 6-phosphate → D-Glucose 6-phosphate + D-Glucose | cytosol | 3.2.1.93, 3.2.1.122 | treC [SF4251] | -
Trehalose-phosphatase | H2O + Alpha,alpha'-Trehalose 6-phosphate → Phosphate + Trehalose | cytosol | 3.1.3.12 | otsB [SF1944] | -
Alpha,alpha-trehalase | H2O + Trehalose → 2 D-Glucose | cytosol | 3.2.1.28 | treF [SF3550] | -
Alpha,alpha-trehalase (periplasm) | H2O + Trehalose → 2 D-Glucose | periplasm | 3.2.1.28 | treA [SF1200] | -
UDPgalactose pyrophosphohydrolase | H2O + UDPgalactose → Alpha-D-Galactose 1-phosphate + 2 H+ + UMP | periplasm | 3.6.1.45 | ushA [SF0425] | -
D-galactose 1-phosphatase | Alpha-D-Galactose 1-phosphate + H2O → D-Galactose + Phosphate | periplasm | 3.1.3.94 | agp [SF1006] | -
UDPglucose pyrophosphohydrolase | H2O + UDPglucose → D-Glucose 1-phosphate + 2 H+ + UMP | periplasm | 3.6.1.8, 3.6.1.45, 3.6.1.9 | ushA [SF0425] | -
UDP-D-glucuronate pyrophosphohydrolase (periplasm) | H2O + UDP-D-glucuronate → D-Glucuronate 1-phosphate + 2 H+ + UMP | periplasm | - | ushA [SF0425] | -
Glucuronate 1-phosphate phosphatase (periplasm) | D-Glucuronate 1-phosphate + H2O → D-Glucuronate + Phosphate | periplasm | - | - | -
UDP-N-acetyl-D-galactosamine pyrophosphohydrolase (periplasm) | H2O + UDP-N-acetyl-D-galactosamine → N-Acetyl-D-galactosamine 1-phosphate + 2 H+ + UMP | periplasm | 3.6.1.45 | ushA [SF0425] | -
N-acetyl-D-galactosamine 1-phosphatase (periplasm) | N-Acetyl-D-galactosamine 1-phosphate + H2O → N-Acetyl-D-galactosamine + Phosphate | periplasm | 3.1.3.10 | - | -
UDP-N-acetyl-D-glucosamine pyrophosphohydrolase (periplasm) | H2O + UDP-N-acetyl-D-glucosamine → N-Acetyl-D-glucosamine 1-phosphate + 2 H+ + UMP | periplasm | 3.6.1.45 | ushA [SF0425] | -
N-acetyl-D-glucosamine 1-phosphatase (periplasm) | N-Acetyl-D-glucosamine 1-phosphate + H2O → N-Acetyl-D-glucosamine + Phosphate | periplasm | 3.1.3.10 | - | -
Xylulokinase | ATP + D-Xylulose → ADP + H+ + D-Xylulose 5-phosphate | cytosol | 2.7.1.17 | araB [SF0058] or xylB [SF3608] | -
Uridine hydrolase | H2O + Uridine → D-Ribose + Uracil | cytosol | 3.2.2.3 | rihB [SF2247] or rihA [SF0630] or yaaF [SF0027] | -
D Tagatose 1 phosphate kinase | ATP + D-Tagatose-1-phosphate → ADP + H+ + D-Tagatose 1,6-biphosphate | cytosol | - | pfkB [SF1507] | -
Chitobiose-6-phosphate hydrolase | Chitobiose-6-phosphate + H2O → N-Acetyl-D-glucosamine 6-phosphate + N-Acetyl-D-glucosamine | cytosol | - | celF [SF1494] | - Closed in the default model.
2hh24dd hydratase | 2-Hydroxyhepta-2-4-dienedioate + H2O → 2,4-Dihydroxyhept-2-enedioate | cytosol | - | hpaH [SF4380] | -
2hh24dd hydratase | 2-Hydroxyhepta-2-4-dienedioate + H2O ⇌ 2,4-Dihydroxyhept-2-enedioate | cytosol | - | hpaH [SF4380] | -
2-oxopent-4-enoate hydratase | H2O + 2-Oxopent-4-enoate → 4-Hydroxy-2-oxopentanoate | cytosol | 4.2.1.80 | hpaH [SF4380] | -
Sucrose hydrolyzing enzyme | H2O + Sucrose → D-Fructose + D-Glucose | cytosol | 3.2.1.26, 3.2.1.10, 2.4.1.9, 2.4.1.10, 3.2.1.48, 3.2.1.20, 2.4.1.4 | SF2430 | -
L-fucose isomerase | D Arabinose ⇌ D-Ribulose | cytosol | 5.3.1.3 | fucI [SF2816] | -
Galactosamine-6-phosphate isomerase | N Acetyl D galactosamine 6 phosphate → D-Tagatose 6-phosphate | cytosol | - | agaI [SF3177] | -
Gamma-glutamyl-gamma aminobutyric acid dehydrogenase | Gamma-glutamyl-gamma-butyraldehyde + H2O + NADP+ ⇌ Gamma-glutamyl-gamma aminobutyric acid + 2 H+ + NADPH | cytosol | 1.2.1.- | aldH [SF1305] | -
Gamma-glutamyl-gamma-aminobutyric acid hydrolase | Gamma-glutamyl-gamma aminobutyric acid + H2O → 4-Aminobutanoate + L-Glutamate | cytosol | 3.5.1.94 | puuD [SF1303] | -
Gamma glutamyl putrescine synthase | ATP + L-Glutamate + Putrescine → ADP + Gamma-glutamyl-putrescine + H+ + Phosphate | cytosol | 6.3.1.11 | SF1302 | -
Gamma glutamyl putrescine oxidase | Gamma-glutamyl-putrescine + H2O + O2 → Gamma-glutamyl-gamma-butyraldehyde + Hydrogen peroxide + Ammonium | cytosol | - | ordL [SF1306] | -